Curated chemical-gene interactions, Comparative Toxicogenomics Database
Organism: Sus scrofa

Effects on cell and tissue processes:
- [deoxynivalenol affects regulation of cellular metabolic process] which results in decreased abundance of the compound, in Intestinal Mucosa, Cell Line (PMID 35307453)

Compound: trandolaprilat (MeSH C061095)
